2,2',4,4'-tetrabromodiphenyl ether
Xenopus laevis, Comparative Toxicogenomics Database, MeSH C511295

Interactions in context:
- 2,2',4,4'-tetrabromodiphenyl ether inhibits the reaction [Triiodothyronine results in increased expression of THIBZ.S mRNA] (PMID 35164063)
